Reaction catalysed:
- (2S)-2-amino-4-deoxychorismate + L-glutamate = chorismate + L-glutamine
Rhea reactions: (2S)-2-amino-4-deoxychorismate + L-glutamate = chorismate + L-glutamine (RHEA:25512)
Cofactors recorded on its proteins: Mg(2+) (1)

Swiss-Prot proteins (1 in 1 organisms):
- Streptomyces globisporus: sgcD (Q8GMH4)

This is EC 2.6.1.86, 2-amino-4-deoxychorismate synthase.
Other names: 2-amino-2-deoxyisochorismate synthase; ADIC synthase
Class: Transferases (EC 2.-.-.-) > Transferring nitrogenous groups (EC 2.6.-.-) > Transaminases (EC 2.6.1.-)
Comments:
- The reaction occurs in the reverse direction to that shown above.
- In contrast to most anthranilate-synthase I (ASI) homologs, this enzyme is not inhibited by tryptophan.
- In Streptomyces globisporus, the sequential action of this enzyme and EC 1.3.99.24, 2-amino-4-deoxychorismate dehydrogenase, leads to the formation of the benzoxazolinate moiety of the enediyne antitumor antibiotic C-1027.
- In certain Pseudomonads the enzyme participates in the biosynthesis of phenazine, a precursor for several compounds with antibiotic activity.
